Reaction: diphosphate (MNXM11) + (Z,E)-germacrene B (MNXM13801) = (2E,6E)-farnesyl diphosphate (MNXM1363833)
Mass and charge balanced.
Compounds:
- diphosphate (MNXM11; chebi:33019), HO7P2, charge -3, SMILES [H]OP(=O)([O-])OP(=O)([O-])[O-]
- (Z,E)-germacrene B (MNXM13801; metacycM:CPD-8747), C15H24, charge 0, SMILES CC(C)=C1CC/C(C)=C/CC/C=C(/C)C1
- (2E,6E)-farnesyl diphosphate (MNXM1363833; chebi:175763), C15H25O7P2, charge -3, SMILES CC(C)=CCC/C(C)=C/CC/C(C)=C/COP(=O)([O-])OP(=O)([O-])[O-]

The same reaction in each source database:
- MetaCyc: (2E,6E)-farnesyl diphosphate => (Z,E)-germacrene B + diphosphate
- ModelSEED: Farnesyldiphosphate = PPi + H+ + (Z,E)-germacrene B

Names: RXN-8554.c
EC numbers: 4.2.3; 4.2.3.-
Source identifiers: MetaCyc RXN-8554, ModelSEED rxn25001
MetaNetX MNXR122374
